6-isopropoxy-9-oxoxanthene-2-carboxylic acid
Rattus norvegicus, Comparative Toxicogenomics Database, MeSH C053876

Interactions in context:
- 6-isopropoxy-9-oxoxanthene-2-carboxylic acid inhibits the reaction [[sodium bisulfite co-treated with sodium sulfite] results in increased cleavage of CASP3 protein] (PMID 21873648)

Effects on cell and tissue processes:
- 6-isopropoxy-9-oxoxanthene-2-carboxylic acid promotes the reaction [ponasterone A results in decreased apoptotic process], in Kidney Glomerulus, Epithelial Cells (PMID 16396944)
